# CREB5
Type: protein
Organism: Homo sapiens
Identifier: Q02930
Protein name: Cyclic AMP-responsive element-binding protein 5

Curated causal relations that act on it:
1. CREB5 (Cyclic AMP-responsive element-binding protein 5) up-regulates the activity of CREB5 by binding.
  Evidence (PMID 8378084; Chlorocebus aethiops, CV-1 cell): CRE-BPa specifically binds to CRE as a homodimer or heterodimer with c-Jun or CRE-BP1. In CAT cotransfection experiments using CV-1 cells, transient expression of each of four CRE-BPa proteins caused a 1.6- to 3.4-fold increase of CRE-dependent transcription